Tetrahydrofolate interconversion in Kosmotoga olearia (strain ATCC BAA-1733 / DSM 21960 / TBF 19.5.1)

Class: One-carbon metabolism

Member: Formate--tetrahydrofolate ligase, gene fhs (Kole_2114), UniProt C5CI89, EC 6.3.4.3
  (6S)-5,6,7,8-tetrahydrofolate + formate + ATP = (6R)-10-formyltetrahydrofolate + ADP + phosphate [RHEA:20221]
  Evidence for the pathway: by sequence model
Member: Bifunctional protein FolD, gene folD (Kole_2113), UniProt C5CI88, EC 1.5.1.5, 3.5.4.9
  (6R)-5,10-methylene-5,6,7,8-tetrahydrofolate + NADP(+) = (6R)-5,10-methenyltetrahydrofolate + NADPH [RHEA:22812]
  (6R)-5,10-methenyltetrahydrofolate + H2O = (6R)-10-formyltetrahydrofolate + H(+) [RHEA:23700]
  Evidence for the pathway: by sequence model
Member: Serine hydroxymethyltransferase, gene glyA (Kole_1456), UniProt C5CEA8, EC 2.1.2.1
  (6R)-5,10-methylene-5,6,7,8-tetrahydrofolate + glycine + H2O = (6S)-5,6,7,8-tetrahydrofolate + L-serine [RHEA:15481]
  Cofactors: pyridoxal 5'-phosphate
  Location: Cytoplasm
  Evidence for the pathway: by sequence model
